ATP5MF: pathway-derived functional interactions
Reactome functional interaction network. Organism: Homo sapiens.

ATP5MF is functionally linked, without direction, to [same complex] ATP5F1A, ATP5F1B, ATP5F1C, ATP5F1D, ATP5F1E, ATP5MC1, ATP5MC2, ATP5MC3, ATP5ME, ATP5MG, ATP5MJ, ATP5MK, ATP5PB, ATP5PD, ATP5PF, ATP5PO, DMAC2L, MT-ATP6, MT-ATP8.